MNXR206518: reaction in the MetaNetX namespace

Reaction: trans,cis,cis-2,7,10-hexadecatrienoyl-CoA (MNXM1560319) + H2O (WATER) = (3S)-3-hydroxy-cis,cis-palmito-7,10-dienoyl-CoA (MNXM733850)
Mass and charge balanced.

The same reaction in each source database:
- VMH RE1522M: Water + trans,cis,cis-2,7,10-hexadecatrienoyl-CoA => (3S)-3-hydroxy-cis,cis-palmito-7,10-dienoyl-CoA
- VMH RE1522X: Water + trans,cis,cis-2,7,10-hexadecatrienoyl-CoA => (3S)-3-hydroxy-cis,cis-palmito-7,10-dienoyl-CoA
